A KEGG ortholog group

[Functional classification]
- KEGG Orthology (KO) > Brite Hierarchies > Protein families: genetic information processing > Ribosome biogenesis
- KEGG Orthology (KO) > Brite Hierarchies > RNA family > Non-coding RNAs
- Ribosome biogenesis > Related small nucleolar RNAs > Box C/D snoRNAs > SnoRNAs act as guides for 2'-O-ribose methylation
- Non-coding RNAs > Small nucleolar RNA

The ortholog described above: small nucleolar RNA SNORD52
KEGG ortholog K14884
Symbol: SNORD52, U52

[Genes in model organisms]
- Homo sapiens (human): SNORD52
- Mus musculus (house mouse): Snord52
- Rattus norvegicus (rat): Snord52
- Danio rerio (zebrafish): 137488569

[References]
- Kiss-Laszlo Z et al. Site-specific ribose methylation of preribosomal RNA: a novel function for small nucleolar RNAs. Cell 85:1077-88 (1996) PMID:8674114
